Pathway figure: Intravenous delivery of GS-441524 is efficacious in the African green monkey model of SARS-CoV-2 infection
Paper: Intravenous delivery of GS-441524 is efficacious in the African green monkey model of SARS-CoV-2 infection. Jared Pitts, et al. Antiviral Res. 2022 Jul;203:105329-105329. PMC9068261, F1

Caption: Remdesivir intracellular and systemic metabolites. Metabolic pathway of intracellular and systemic (plasma) remdesivir and its metabolites leading to the pharmacologically active triphosphate of parent nucleoside GS-441524.
